Reaction: Chondroitin sulfate D (GlcNAc6S-GlcA2S), degradation product 5 (MNXM10950) + sulfate (MNXM58) = Chondroitin sulfate D (GlcNAc6S-GlcA2S), degradation product 4 (MNXM8407) + H2O (WATER)
Not balanced or not checked.
Compounds:
- Chondroitin sulfate D (GlcNAc6S-GlcA2S), degradation product 5 (MNXM10950; biggM:cs_d_deg5)
- sulfate (MNXM58; chebi:16189), O4S, charge -2, SMILES O=S(=O)([O-])[O-]
- Chondroitin sulfate D (GlcNAc6S-GlcA2S), degradation product 4 (MNXM8407; biggM:cs_d_deg4)
- H2O (WATER; mnx:WATER), H2O, charge 0, SMILES [H]O[H]

The same reaction in each source database:
- BiGG: Chondroitin sulfate D (GlcNAc6S-GlcA2S), degradation product 5 + H+ + Sulfate = Chondroitin sulfate D (GlcNAc6S-GlcA2S), degradation product 4 + H2O H2O

Names: N-acetylgalactosamine-6-sulfatase, lysosomal

Source identifiers: BiGG S6TASE7ly
MetaNetX MNXR104232
